Organism: Escherichia coli K-12 MG1655
Source: EcoCyc 27.1

Reaction steps:
1. S-adenosyl-L-methionine + a malonyl-[acp] => a malonyl-[acp] methyl ester + S-adenosyl-L-homocysteine (EC 2.1.1.197)
   enzyme: malonyl-CoA methyltransferase, encoded by bioC (b0777); evidence: experimental, PMID 20693992
2. a malonyl-[acp] methyl ester + a malonyl-[acp] + H+ => a 3-oxo-glutaryl-[acp] methyl ester + CO2 + a holo-[acyl-carrier protein] (EC 2.3.1.179, 2.3.1.41)
   no enzyme is linked to this step in the database
3. a 3-oxo-glutaryl-[acp] methyl ester + NADPH + H+ => a 3R-hydroxyglutaryl-[acp] methyl ester + NADP+ (EC 1.1.1.100)
   enzyme: 3-oxo-glutaryl-[acp] methyl ester reductase, encoded by fabG (b1093); evidence: experimental, PMID 20693992
4. a 3R-hydroxyglutaryl-[acp] methyl ester => an enoylglutaryl-[acp] methyl ester + H2O (EC 4.2.1.59)
   enzyme: 3-hydroxyglutaryl-[acp] methyl ester dehydratase, encoded by fabZ (b0180); evidence: experimental, PMID 20693992
5. an enoylglutaryl-[acp] methyl ester + NADH + H+ => a glutaryl-[acp] methyl ester + NAD+ (EC 1.3.1.9)
   enzyme: enoylglutaryl-[acp] methyl ester reductase, encoded by fabI (b1288); evidence: experimental, PMID 20693992
6. a glutaryl-[acp] methyl ester + a malonyl-[acp] + H+ => a 3-oxo-pimelyl-[acp] methyl ester + CO2 + a holo-[acyl-carrier protein] (EC 2.3.1.179, 2.3.1.41)
   enzyme: 3-oxopimeloyl-[acp] methyl ester synthase, encoded by fabF (b1095); inhibited by cerulenin, thiolactomycin; evidence: experimental, PMID 20693992
   enzyme: 3-oxo-pimeloyl-[acp] methyl ester synthase, encoded by fabB (b2323); inhibited by cerulenin, thiolactomycin; evidence: experimental, PMID 20693992
7. a 3-oxo-pimelyl-[acp] methyl ester + NADPH + H+ => a 3R-hydroxypimelyl-[acp] methyl ester + NADP+ (EC 1.1.1.100)
   enzyme: 3-oxo-pimeloyl-[acp] methyl ester reductase, encoded by fabG (b1093); evidence: experimental, PMID 20693992
8. a 3R-hydroxypimelyl-[acp] methyl ester => an enoylpimelyl-[acp] methyl ester + H2O (EC 4.2.1.59)
   enzyme: 3-hydroxypimeloyl-[acp] methyl ester dehydratase, encoded by fabZ (b0180); evidence: experimental, PMID 20693992
9. an enoylpimelyl-[acp] methyl ester + NADH + H+ => a pimelyl-[acp] methyl ester + NAD+ (EC 1.3.1.9)
   enzyme: enoylpimeloyl-[acp] methyl ester reductase, encoded by fabI (b1288); evidence: experimental, PMID 20693992
10. a pimelyl-[acp] methyl ester + H2O => a pimelyl-[acp] + methanol + H+ (EC 3.1.1.85)
   enzyme: pimeloyl-[acp] methyl ester esterase, encoded by bioH (b3412); evidence: experimental, PMID 20693992. Note: Purified BioH hydrolyzed methyl, ethyl, propyl and butyl esters of pimeloyl-[acp]. It could also hydrolyze the methyl esters of adipyl-, suberyl- and azelayl-[acp], and, less efficiently, glutaryl-[acp] [PMID 20693992].
11. a pimelyl-[acp] + L-alanine + H+ => 8-amino-7-oxononanoate + CO2 + a holo-[acyl-carrier protein] (EC 2.3.1.47)
   enzyme: 8-amino-7-oxononanoate synthase, encoded by bioF (b0776); Km a pimelyl-[acp] 10 µM; evidence: experimental, PMID 20693992, 29054876

Genes (9): bioC, fabG, fabZ, fabI, fabF, fabB, bioH, bioF, acpP

The pathway described above is: 8-amino-7-oxononanoate biosynthesis I

Identifier: PWY-6519
Synonyms: 7-keto-8-aminopelargonate biosynthesis I
Pathway class: 7-Keto,8-aminopelargonate Biosynthesis
Part of: biotin biosynthesis I
Linked pathways: a malonyl-[acp] -> fatty acid biosynthesis initiation (type II); 8-amino-7-oxononanoate -> biotin biosynthesis from 8-amino-7-oxononanoate I; malonyl-CoA -> fatty acid biosynthesis initiation (type II)
Evidence: experimental
References: PMID 20693992

Summary:
Biotin is an essential cofactor for carboxyl group transfer enzymes such as acetyl-CoA carboxylase complex, and is required by all forms of life. 

Despite the importance and prevalance of biotin, its detailed biosynthetic pathway remained enigmatic for over 70 years. The first complete pathway for biotin synthesis was suggested for its synthesis in E. coli [PMID 20693992].

Biotin consists of two fused heterocyclic rings and a pentanoate side chain, derived from a pimelate-like structure. The early steps of the pathway, which are described here, describe the synthesis of the precursor of the pimelate moiety. The late steps of the pathway, which are responsible for forming the two rings in the structure of biotin, are described in biotin biosynthesis from 8-amino-7-oxononanoate I.

The origins of the biotin carbon atoms in E. coli are known from 13C NMR analysis of products labeled in vivo [PMID 8125118]. The C3, C5 and C7 carbons are derived from carbon C1 of acetate, while the C2, C4 and C6 carbons are derived from carbon C2 of acetate. The C1 carbon originates from CO2. This labeling pattern indicated that the pimeloyl moiety of biotin is formed by head-to-tail incorporation of three intact acetate units, similar to the synthesis of fatty acids. As the biotin C1 and C7 atoms show different labeling patterns, free pimelic acid (a symmetrical molecule) could not be an intermediate, and thus it has been assumed that pimeloyl-CoA is the precursor.

The elucidation of the pathway proved difficult, mostly since only two genes, bioC and bioH, were implicated in the synthesis of the pimeloyl moiety [PMID 4563978, 8830257, 4877129]. Based on these finding, there have been several suggestions that enzymes of the fatty acid biosynthesis pathway are involved, although none of these suggestions could explain the full process [PMID 13930373]. An inclusive model was finally suggested in 2010 [PMID 20693992] and later refined. Based on this model, BioC converts the free carboxyl group of a malonyl-[acp] to its methyl ester by transfer of a methyl group from S-adenosyl-L-methionine [PMID 22965231]. The newly acquired methyl group mimics the methyl ends of normal fatty acyl chains, and enables the esterified a malonyl-[acp] methyl ester to enter the fatty acid synthetic pathway.

Two reiterations of the fatty acid elongation cycle (see fatty acid elongation -- saturated) produce pimeloyl-[acp] methyl ester, which is cleaved by BioH to give pimeloyl-[acp]. The [acp] protein is then removed in a complex reaction catalyzed by BioF, forming 8-amino-7-oxononanoate, the first intermediate in biotin ring assembly.

According to this model, the introduction of the methyl ester early in the pathway disguises the biotin synthetic intermediates so that they become substrates for the fatty acid synthetic pathway. When the synthesis of the pimeloyl moiety is complete and disguise is no longer needed, the methyl group is removed to free the carboxyl group that will eventually be used to attach biotin to its target metabolic enzymes.

An in vitro system that uses dialyzed cell extracts was used in combination with several mutant strains and purified proteins to verify the proposed pathway [PMID 20693992].
